A lipid-related gene of Homo sapiens (LIPID MAPS Proteome Database).

EC Number: 2.3.1.181
Catalytic Activity: Octanoyl-[acyl-carrier-protein] + protein = protein N(6)-(octanoyl)lysine + [acyl-carrier-protein].
Function: Catalyzes the transfer of endogenously produced octanoic acid from octanoyl-acyl-carrier-protein onto the lipoyl domains of lipoate-dependent enzymes. Lipoyl-ACP can also act as a substrate although octanoyl-ACP is likely to be the physiological substrate (By similarity)
Pathway: Protein modification; protein lipoylation via endogenous pathway; protein N(6)-(lipoyl)lysine from octanoyl-[acyl-carrier- protein]: step 1/2.
Similarity: Belongs to the LipB family
Similarity: Contains 1 BPL/LPL catalytic domain
Subcellular Location: Mitochondrion
KEGG pathways: Lipoic acid metabolism; Metabolic pathways
GO function: ligase activity (IEA); lipoyl(octanoyl) transferase activity (IEA); octanoyltransferase activity (IEA)
GO process: cellular protein modification process (IEA); lipoate biosynthetic process (IEA)
GO component: mitochondrion (IEA)
Domains: Biotin/lipoate A/B protein ligase; Octanoyltransferase

This is LIPT2, lipoyl(octanoyl) transferase 2 (putative) (Homo sapiens).